Kinetic measurements of one enzymatic reaction
Homo sapiens: aldehyde dehydrogenase [NAD(P)+] (EC 1.2.1.5).
  forward direction; rate law Michaelis-Menten; pH 8.1, 37 °C; Km(Pyridine-4-aldehyde) 9.1e-05 M, Vmax/Km(Pyridine-4-aldehyde) 0.9833 l g^-1 s^-1, concentration(Pyridine-4-aldehyde) 2e-05 to 0.004 M, Vmax 8.888e-05 mol s^-1 g^-1, concentration(NAD+) 0.001 M
  forward direction; rate law Michaelis-Menten; pH 8.1, 37 °C; Vmax 0.0003542 mol s^-1 g^-1, Vmax/Km(Pyridine-4-aldehyde) 1.867 l g^-1 s^-1, concentration(NAD+) 0.001 M, Km(Pyridine-4-aldehyde) 0.00019 M, concentration(Pyridine-4-aldehyde) 2e-05 to 0.004 M

Reaction: NAD+ + H2O + Pyridine-4-aldehyde <-> NADH + H+ + Isonicotinic acid (SABIO-RK)